Drug group: Pitavastatin
KEGG drug group DG01838

Class
* Hypolipidemic agent
* DG01946  Hypolipidemic agent
* DG01660  HMG-CoA reductase inhibitor
* Metabolizing enzyme substrate
* DG01642  CYP2C9 substrate

Members
* D01862  Pitavastatin calcium (JAN)  <US>
* D10568  Pitavastatin calcium hydrate (JP18)  <JP/US>
* D11092  Pitavastatin magnesium  <US>

Comment
* ATC code: C10AA08
